Quinpirole
Homo sapiens, Comparative Toxicogenomics Database, MeSH D019257

Quinpirole results in increased phosphorylation of protein:
- MAPK1, MAPK3 (PMID 27717053)

Quinpirole results in increased activity of protein:
- DRD2 (PMID 27920206)

Quinpirole results in decreased secretion of protein:
- MMP9 (PMID 27920206)

Quinpirole results in decreased expression of mRNA:
- POU5F1 (PMID 27920206)

Quinpirole affects the localization of protein:
- SLC6A3 (PMID 20875051)

Interactions in context:
- DRD2 protein promotes the reaction [Quinpirole results in decreased expression of POU5F1 mRNA] (PMID 27920206)
- DRD2 protein results in increased susceptibility to Quinpirole (PMID 27920206)
- epigallocatechin gallate inhibits the reaction [[Quinpirole binds to and results in increased activity of DRD2 protein] inhibits the reaction [Colforsin results in increased abundance of Cyclic AMP]] (PMID 17958328)
- JB-788 inhibits the reaction [Quinpirole binds to and results in increased activity of DRD2 protein] (PMID 20580787)
- Quinpirole binds to and results in increased activity of DRD2 protein (PMID 20580787)
- [Quinpirole binds to and results in increased activity of DRD2 protein alternative form] which results in decreased transport of Calcium (PMID 8032591)
- [Quinpirole binds to and results in increased activity of DRD2 protein] inhibits the reaction [Colforsin results in increased abundance of Cyclic AMP] (PMID 17958328)
- [Quinpirole co-treated with DRD2 protein alternative form] results in increased activity of RHOA protein (PMID 27717053)
- Sulpiride inhibits the reaction [[Quinpirole binds to and results in increased activity of DRD2 protein alternative form] which results in decreased transport of Calcium] (PMID 8032591)
- Quinpirole binds to and results in increased activity of DRD3 protein (PMID 10683862)

Effects on cell and tissue processes:
- DRD2 protein promotes the reaction [Quinpirole results in increased activation of protein kinase B activity], in Lung, Cell Line, Tumor, Neoplastic Stem Cells (PMID 27920206)
- Quinpirole results in decreased activation of protein kinase B activity, in Lung, Cell Line, Tumor, Neoplastic Stem Cells (PMID 27920206)
- 2-(4-morpholinyl)-8-phenyl-4H-1-benzopyran-4-one inhibits the reaction [Quinpirole results in decreased positive regulation of cell population proliferation], in Lung, Cell Line, Tumor, Neoplastic Stem Cells (PMID 27920206)
- eticlopride inhibits the reaction [Quinpirole results in decreased positive regulation of cell population proliferation], in Lung, Cell Line, Tumor, Neoplastic Stem Cells (PMID 27920206)
- Quinpirole results in decreased positive regulation of cell population proliferation, in Lung, Cell Line, Tumor, Neoplastic Stem Cells (PMID 27920206)
- U 0126 inhibits the reaction [Quinpirole results in decreased positive regulation of cell population proliferation], in Lung, Cell Line, Tumor, Neoplastic Stem Cells (PMID 27920206)
- DRD2 protein promotes the reaction [Quinpirole results in increased positive regulation of ERK1 and ERK2 cascade], in Lung, Cell Line, Tumor, Neoplastic Stem Cells (PMID 27920206)
- Quinpirole results in decreased positive regulation of ERK1 and ERK2 cascade, in Lung, Cell Line, Tumor, Neoplastic Stem Cells (PMID 27920206)
